MetaCyc pathway: cholesterol degradation to androstenedione I (cholesterol oxidase)

20 reactions in ModelSEED biochemistry, ordered through shared intermediates.

1. rxn23120 | cholest-4,24-dien-3,27-dione-26-CoA hydratase | 24-hydroxy-3-oxocholest-4-en-26-oyl-CoA <=> H2O + 3-oxocholest-4,24-dien-26-oyl-CoA | EC 4.2.1.-; dG'0 -0.2 +/- 0.5 kcal/mol (eQuilibrator)
2. rxn23121 | 3-hydroxyacyl-CoA dehydrogenase | NAD + 24-hydroxy-3-oxocholest-4-en-26-oyl-CoA <=> NADH + H+ + 3,24-dioxocholest-4-en-26-oyl-CoA | EC 1.1.1.35; dG'0 6.4 +/- 0.3 kcal/mol (eQuilibrator)
3. rxn23122 | propanoyl-CoA C-acyltransferase | CoA + 3,24-dioxocholest-4-en-26-oyl-CoA <=> Propionyl-CoA + 3-oxochol-4-en-24-oyl-CoA | EC 2.3.1.176
4. rxn23123 | RXN-12707.c | Acceptor + 3-oxochol-4-en-24-oyl-CoA <=> 3-oxochol-4,22-dien-24-oyl-CoA + Donor-H2 | EC 1.3.99.-
5. rxn23124 | RXN-12708.c | 22-hydroxy-3-oxochol-4-en-24-oyl-CoA <=> H2O + 3-oxochol-4,22-dien-24-oyl-CoA | EC 4.2.1.-; dG'0 0.6 +/- 0.4 kcal/mol (eQuilibrator)
6. rxn23125 | RXN-12709.c | NAD + 22-hydroxy-3-oxochol-4-en-24-oyl-CoA <=> NADH + H+ + 3,22-dioxochol-4-en-24-oyl-CoA | EC 1.1.1.35; dG'0 6.4 +/- 0.3 kcal/mol (eQuilibrator)
7. rxn23126 | acetyl-CoA C-acyltransferase | CoA + 3,22-dioxochol-4-en-24-oyl-CoA <=> Acetyl-CoA + 3-one-23,24-bisnorchol-4-en-22-yl-CoA | EC 2.3.1.16; dG'0 -7.4 +/- 0.4 kcal/mol (eQuilibrator)
8. rxn23146 | 3-oxo-23,24-bisnorchol-4-en-22-oyl-CoA 17(20)-dehydrogenase | Acceptor + 3-one-23,24-bisnorchol-4-en-22-yl-CoA <=> 3-oxo-23,24-bisnorchol-4,17(20)-dien-22-oyl-CoA + Donor-H2 | EC 1.3.99.-
9. rxn23147 | 3-oxo-23,24-bisnorchol-4,17(20)-dien-22-oyl-CoA hydratase | 3-oxo-23,24-bisnorchol-4-en-17-ol-22-oyl-CoA => H2O + 3-oxo-23,24-bisnorchol-4,17(20)-dien-22-oyl-CoA | EC 4.2.1.-
10. rxn23148 | 3-oxo-23,24-bisnorchol-4-en-17-ol-22-oyl-CoA lyase | 3-oxo-23,24-bisnorchol-4-en-17-ol-22-oyl-CoA <=> Propionyl-CoA + Androstenedione | EC 2.3.1.-
11. rxn23174 | RXN-12778.c | O2 + Cholesterol => H2O2 + cholest-5-en-3-one | EC 1.1.3.6
12. rxn23109 | cholest-5-en-3-one isomerase | cholest-5-en-3-one <=> Cholestenone | EC 5.3.3.1; dG'0 0.0 +/- 0.0 kcal/mol (eQuilibrator)
13. rxn23197 | cholest-4-en-3-one 26-monooxygenase | NADH + O2 + H+ + Cholestenone => H2O + NAD + 3-oxocholest-4-en-26-ol | EC 1.14.13.141
14. rxn23199 | 3-oxocholest-4-en-26-ol 26-dehydrogenase | NAD + 3-oxocholest-4-en-26-ol <=> NADH + H+ + 3-oxocholest-4-en-26-al | EC 1.1.1.-; dG'0 6.9 +/- 0.3 kcal/mol (eQuilibrator)
15. rxn23198 | 3-oxocholest-4-en-26-al 26-oxidoreductase | H2O + NAD + 3-oxocholest-4-en-26-al => NADH + 2 H+ + 3-oxocholest-4-en-26-oate | EC 1.2.1.-; dG'0 -8.6 +/- 0.4 kcal/mol (eQuilibrator)
16. rxn23118 | 3-oxocholest-4-en-26-oate:CoA ligase | ATP + CoA + 3-oxocholest-4-en-26-oate <=> PPi + AMP + 3-oxocholest-4-en-26-oyl-CoA | EC 6.2.1.3, 6.2.1.42; dG'0 -2.8 +/- 0.4 kcal/mol (eQuilibrator)
17. rxn23119 | cholest-4-en-3,27-dione-26-CoA dehydrogenase | Acceptor + 3-oxocholest-4-en-26-oyl-CoA <=> 3-oxocholest-4,24-dien-26-oyl-CoA + Donor-H2 | EC 1.3.99.-
18. rxn43896 | unnamed reaction | O2 + 2 H+ + 3-oxocholest-4-en-26-ol + 2 Reduced-ferredoxins <=> 2 H2O + 3-oxocholest-4-en-26-al + 2 Oxidized-ferredoxins
19. rxn44815 | unnamed reaction | O2 + H+ + 3-oxocholest-4-en-26-al + 2 Reduced-ferredoxins <=> H2O + 3-oxocholest-4-en-26-oate + 2 Oxidized-ferredoxins
20. rxn47522 | unnamed reaction | O2 + 2 H+ + Cholestenone + 2 Reduced-ferredoxins <=> H2O + 3-oxocholest-4-en-26-ol + 2 Oxidized-ferredoxins

Classes: Cholesterol Degradation; Steroid Degradation; Fatty Acid and Lipid Degradation; Degradation/Utilization/Assimilation

Contained in: superpathway of cholesterol degradation I (cholesterol oxidase)